Regulon: YwzG regulon
Organism: Streptococcus thermophilus CNRZ1066
Source: RegPrecise 3
Regulator type: Transcription factor
Regulation mode: repressor
Size: 2 genes in 1 operons
Method: comparative genomics reconstruction; positions are relative to the first gene's start codon
Biological process: Transport
Regulator family: PadR
Regulator locus tag: str1989
Regulog: YwzG - Streptococcaceae

Regulated operons:
- ywzG-ywzG. Site: TATATAAAAATTTTATATA at -115 (score 7.1). Genes: ywzG (str1989): Predicted transcriptional regulator, PadR family; ywzG (str1990): Predicted transcriptional regulator, PadR family.
